Reaction: diphosphate (MNXM11) + N6-monoubiquitinyl-[protein]-L-lysine (MNXM6407) + AMP (MNXM728294) = ATP (MNXM3) + Protein lysine (MNXM729237) + Ubiquitin (MNXM906)
Not balanced or not checked.

The same reaction in each source database:
- ModelSEED: ATP + Ubiquitin + Protein lysine = PPi + AMP + Protein N-ubiquityllysine

Names: Ubiquitin:protein-lysine N -ligase (AMP-forming); R03876
EC numbers: 6.3.2.19 (Transferred entry: 2.3.2.23, 2.3.2.27 and 6.2.1.45)
Source identifiers: ModelSEED rxn06516
MetaNetX MNXR148433
